CMP-3-deoxy-D-manno-octulosonate biosynthesis in Geobacter metallireducens (strain ATCC 53774 / DSM 7210 / GS-15)

Class: Nucleotide-sugar biosynthesis

Sub-pathway: CMP-3-deoxy-D-manno-octulosonate from 3-deoxy-D-manno-octulosonate and CTP
Step 1 of 1: 3-deoxy-manno-octulosonate cytidylyltransferase, gene kdsB (Gmet_1275), UniProt Q39W63, EC 2.7.7.38
  3-deoxy-alpha-D-manno-oct-2-ulosonate + CTP = CMP-3-deoxy-beta-D-manno-octulosonate + diphosphate [RHEA:23448]
  Location: Cytoplasm
  Evidence for the pathway: by sequence model
